Relations of Homo sapiens (S)-1-piperideine-6-carboxylate in HumanCyc, through Pathway Commons
Pathway Commons derived these pairs by rule from the database's reactions. Any PMIDs belong to those reactions, and may not test the pair.

(S)-1-piperideine-6-carboxylate is produced from L-allysine zwitterion.